Keratosis pilaris decalvans
Organism: Homo sapiens
Source: DisGeNet, disease

Members (3):
- LRP1, MBTPS2, SAT1